Pathway figure: Reference []
Paper: Etiopathogenesis of Nonalcoholic Steatohepatitis: Role of Obesity, Insulin Resistance and Mechanisms of Hepatotoxicity. Praveen Guturu, et al. Int J Hepatol. 2012;2012:212865. PMC3389710, F2
Text mining of the figure suggests these Homo sapiens genes: TLR4, RELB, NFKB2, NFKB1, RELA, REL

Caption: Reference []. FFA may activate several signaling pathways of apoptosis including upregulation and increased number of death receptors such as Fas and TRAIL receptor 5 (DR5), at the level of the plasma membrane, lysosomal permeabilization, and ER stress both coupled to mitochondrial dysfunction resulting in activation of the mitochondrial pathway of apoptosis. These toxic fatty acids may also activate TLR4 signaling resulting in up-regulation of several pro-inflammatory cytokines. Finally, other lipid types such as free cholesterol (FC) and ceramide may induce mitochondrial dysfunction and activate the mitochondrial pathway of apoptosis. Abbreviations: FFA: free fatty acids; SFA: saturated fatty acids. MUFA: monounsaturated fatty acids, FC: free cholesterol, CE. cholesteryl-ester; ER: endoplasmic reticulum.
